ortho-quinones biosynthesis

Source: MetaCyc pathway diagram

Processes:
1. 2 catechol + O2 => 2 1,2-benzoquinone + 2 H2O
   catalysed by: Ppo; catechol oxidase

Identifier: PWY-6752
